MNXR120121: iduronate-2-sulfatase

Reaction: 4-deoxy-2-O-sulfo-beta-L-erythro-hex-4-enopyranuronosyl-(1,4)-D-N-sulfoglucosamine 6-O-sulfate (MNXM147825) + H2O (WATER) = 4-deoxy-beta-L-erythro-hex-4-enopyranuronosyl-(1,4)-D-N-sulfoglucosamine 6-O-sulfate (MNXM147827) + H(+) (MNXM1) + sulfate (MNXM58)
Mass and charge balanced.
Compounds:
- 4-deoxy-2-O-sulfo-beta-L-erythro-hex-4-enopyranuronosyl-(1,4)-D-N-sulfoglucosamine 6-O-sulfate (MNXM147825; metacycM:CPD-17701), C12H15NO19S3, charge -4, SMILES O=C([O-])C1=C[C@H](O)[C@@H](OS(=O)(=O)[O-])[C@H](O[C@H]2[C@H](O)[C@@H](NS(=O)(=O)[O-])C(O)O[C@@H]2COS(=O)(=O)[O-])O1
- H2O (WATER; mnx:WATER), H2O, charge 0, SMILES [H]O[H]
- 4-deoxy-beta-L-erythro-hex-4-enopyranuronosyl-(1,4)-D-N-sulfoglucosamine 6-O-sulfate (MNXM147827; metacycM:CPD-17714), C12H16NO16S2, charge -3, SMILES O=C([O-])C1=C[C@H](O)[C@@H](O)[C@H](O[C@H]2[C@H](O)[C@@H](NS(=O)(=O)[O-])[C@@H](O)O[C@@H]2COS(=O)(=O)[O-])O1
- H(+) (MNXM1; mnx:PROTON), H, charge 1, SMILES [H+]
- sulfate (MNXM58; chebi:16189), O4S, charge -2, SMILES O=S(=O)([O-])[O-]
EC numbers: 3.1.6.13 (iduronate-2-sulfatase)

The same reaction in each source database:
- MetaCyc RXN-16483: 4-deoxy-2-O-sulfo-beta-L-erythro-hex-4-enopyranuronosyl-(1,4)-D-N-sulfoglucosamine 6-O-sulfate + H2O => 4-deoxy-beta-L-erythro-hex-4-enopyranuronosyl-(1,4)-D-N-sulfoglucosamine 6-O-sulfate + sulfate + H+
- ModelSEED rxn47218: H2O + 4-deoxy-2-O-sulfo-beta-L-erythro-hex-4-enopyranuronosyl-(1,4)-D-N-sulfoglucosamine 6-O-sulfate = Sulfate + H+ + 4-deoxy-beta-L-erythro-hex-4-enopyranuronosyl-(1,4)-D-N-sulfoglucosamine 6-O-sulfate
